One subsystem of Szappanos2011_GeneticInteractionNetwork_YeastMetabolism (BioModels MODEL1107190000), a genome-scale metabolic model of Saccharomyces cerevisiae: 26 reactions and 10 genes.

reaction | equation | compartment | EC | gene rule | PMID
L arginine transport in via proton antiport vacuolar | L Arginine [cytosol] + H [vacuole] → H [cytosol] + L Arginine [vacuole] | several | - | VBA2 | -
L aspartate transport out via proton symport vacuolar | L Aspartate [vacuole] + H [vacuole] → L Aspartate [cytosol] + H [cytosol] | several | - | AVT6 | -
CO2 vacuolar transport | CO2 [cytosol] ⇌ CO2 [vacuole] | several | - | - | -
Glycogen vacuolar transport via autophagy | glycogen [cytosol] → glycogen [vacuole] | several | - | - | -
glucose transport vacuolar | D Glucose [cytosol] ⇌ D Glucose [vacuole] | several | - | - | -
L glutamate transport out via proton symport vacuolar | L Glutamate [vacuole] + H [vacuole] → L Glutamate [cytosol] + H [cytosol] | several | - | AVT6 | -
Reduced glutathione via ABC system vacuolar | Reduced glutathione [cytosol] + ATP [vacuole] + H2O [vacuole] → ADP [vacuole] + Reduced glutathione [vacuole] + H [vacuole] + Phosphate [vacuole] | several | - | YCF1 | -
H2O transport vacuolar | H2O [cytosol] ⇌ H2O [vacuole] | several | - | - | -
L histidine transport in via proton antiport vacuolar | L Histidine [cytosol] + H [vacuole] → H [cytosol] + L Histidine [vacuole] | several | - | VBA2 or VBA1 or VBA3 | -
L cystine transport via proton symport vacuolar | L Cystine [vacuole] + H [vacuole] → L Cystine [cytosol] + H [cytosol] | several | - | ERS1 | -
L lysine transport in via proton antiport vacuolar | L Lysine [cytosol] + H [vacuole] → H [cytosol] + L Lysine [vacuole] | several | - | VBA2 or VBA3 or VBA1 | -
phosphatidylethanolamine vacuolar transport yeast specific | phosphatidylethanolamine yeast specific [cytosol] ⇌ phosphatidylethanolamine yeast specific [vacuole] | several | - | - | -
phosphate vacuolar transport via proton symport | H [cytosol] + Phosphate [cytosol] ⇌ H [vacuole] + Phosphate [vacuole] | several | - | - | -
phosphatidylserine vacuolar transport yeast specific | phosphatidylserine yeast specific [cytosol] ⇌ phosphatidylserine yeast specific [vacuole] | several | - | - | -
Taurcholate via ABC system vacuolar | taurocholic acid [cytosol] + ATP [vacuole] + H2O [vacuole] → ADP [vacuole] + H [vacuole] + Phosphate [vacuole] + taurocholic acid [vacuole] | several | - | YBT1 | -
trehalose vacuolar transport via proton symport | H [cytosol] + Trehalose [cytosol] ⇌ H [vacuole] + Trehalose [vacuole] | several | - | - | -
L asparagine transport in via proton antiport vacuolar | L Asparagine [cytosol] + H [vacuole] → H [cytosol] + L Asparagine [vacuole] | several | - | AVT1 | -
L asparagine transport out via proton symport vacuolar | L Asparagine [vacuole] + H [vacuole] → L Asparagine [cytosol] + H [cytosol] | several | - | AVT3 or AVT4 | -
L glutamine transport in via proton antiport vacuolar | L Glutamine [cytosol] + H [vacuole] → H [cytosol] + L Glutamine [vacuole] | several | - | AVT1 | -
L glutamine transport out via proton symport vacuolar | L Glutamine [vacuole] + H [vacuole] → L Glutamine [cytosol] + H [cytosol] | several | - | AVT3 or AVT4 | -
L isoleucine transport in via proton antiport vacuolar | L Isoleucine [cytosol] + H [vacuole] → H [cytosol] + L Isoleucine [vacuole] | several | - | AVT1 | -
L isoleucine transport out via proton symport vacuolar | H [vacuole] + L Isoleucine [vacuole] → H [cytosol] + L Isoleucine [cytosol] | several | - | AVT3 or AVT4 | -
L leucine transport in via proton antiport vacuolar | L Leucine [cytosol] + H [vacuole] → H [cytosol] + L Leucine [vacuole] | several | - | AVT1 | -
L leucine transport out via proton symport vacuolar | H [vacuole] + L Leucine [vacuole] → H [cytosol] + L Leucine [cytosol] | several | - | AVT4 or AVT3 | -
L tyrosine transport in via proton antiport vacuolar | L Tyrosine [cytosol] + H [vacuole] → H [cytosol] + L Tyrosine [vacuole] | several | - | VBA2 or AVT1 | -
L tyrosine transport out via proton symport vacuolar | H [vacuole] + L Tyrosine [vacuole] → H [cytosol] + L Tyrosine [cytosol] | several | - | AVT3 or AVT4 | -

Subsystem: Transport  Vacuolar